Disease: Methylcobalamin deficiency type G
KEGG disease H01285
Category: Inherited metabolic disorder

Methylcobalamin deficiency type G (cblG) is an autosomal recessive disease characterized by homocystinuria, hyperhomocysteinemia, and hypomethioninemia. Mutations in the MTR gene, which encodes methionine synthase result in this disease.

## Genes
* MTR (5-methyltetrahydrofolate-homocysteine methyltransferase)

## Pathways
* Cysteine and methionine metabolism (hsa00270)
* Selenocompound metabolism (hsa00450)
* One carbon pool by folate (hsa00670)

## Parent group
* Homocystinuria

## Classification
* Human diseases in ICD-11 classification > 05 Endocrine, nutritional or metabolic diseases > Metabolic disorders > Inborn errors of metabolism > 5C50  Inborn errors of amino acid or other organic acid metabolism

## Cross-references
* ICD-11: 5C50.B
* MeSH: C565394
* OMIM: 250940

## References
* Watkins D et al. Hyperhomocysteinemia due to methionine synthase deficiency, cblG: structure of the MTR gene, genotype diversity, and recognition of a common mutation, P1173L. Am J Hum Genet 71:143-53 (2002) doi:10.1086/341354
